aromatic amino acid N-acyltransferase
KEGG ortholog K29112
Symbol: oxzA
EC: 2.3.1.339
